Reaction: a deamido-bleomycin (MNXM17164) + NH4(+) (MNXM729302) = a bleomycin (MNXM736232) + H2O (WATER)
Not balanced or not checked.
Compounds:
- a deamido-bleomycin (MNXM17164; metacycM:Deamido-bleomycins), C50H71N16O22S2*, charge 0, SMILES [*]NC(=O)C1=CSC(C2=CSC(CCNC(=O)[C@@H](NC(=O)[C@@H](C)[C@H](O)[C@@H](C)NC(=O)[C@@H](NC(=O)C3=C(C)C(N)=NC([C@H](CC(N)=O)NC[C@H]([NH3+])C(=O)[O-])=N3)[C@@H](O[C@@H]3O[C@@H](CO)[C@@H](O)[C@H](O)[C@@H]3O[C@H]3O[C@H](CO)[C@@H](O)[C@H](OC(N)=O)[C@@H]3O)C3=CNC=N3)[C@@H](C)O)=N2)=N1
- NH4(+) (MNXM729302; chebi:28938), H4N, charge 1, SMILES [H][N+]([H])([H])[H]
- a bleomycin (MNXM736232; metacycM:Bleomycins), C50H73N17O21S2*, charge 1, SMILES [*]NC(=O)C1=CSC(C2=CSC(CCNC(=O)[C@@H](NC(=O)[C@@H](C)[C@H](O)[C@@H](C)NC(=O)[C@@H](NC(=O)C3=C(C)C(N)=NC([C@H](CC(N)=O)NC[C@H]([NH3+])C(N)=O)=N3)[C@@H](O[C@@H]3O[C@@H](CO)[C@@H](O)[C@H](O)[C@@H]3O[C@H]3O[C@H](CO)[C@@H](O)[C@H](OC(N)=O)[C@@H]3O)C3=CNC=N3)[C@@H](C)O)=N2)=N1
- H2O (WATER; mnx:WATER), H2O, charge 0, SMILES [H]O[H]

The same reaction in each source database:
- MetaCyc: a bleomycin + H2O => a deamido-bleomycin + ammonium

Names: bleomycin hydrolase
EC numbers: 3.4.22.40 (bleomycin hydrolase)
Source identifiers: MetaCyc 3.4.22.40-RXN
MetaNetX MNXR115513
